SHOX
Type: protein
Organism: Homo sapiens
Identifier: O15266
Protein name: Short stature homeobox protein

Curated causal relations that act on it:
1. CSNK2A1 (Casein kinase II subunit alpha) up-regulates SHOX by phosphorylation at Ser106 (EKREDVKsEDEDGQT).
  Evidence (PMID 16325853; Homo sapiens): We show also that casein kinase ii phosphorylates shox on serine 106 efficiently in vitro. S106a shox mutant, defective in phosphorylation, does not activate transcription and fails to induce cell-cycle arrest and apoptosis